Relations of Homo sapiens EIF1P6 in Comparative Toxicogenomics Database, through Pathway Commons

EIF1P6 is affected by aristolochic acid A [PMID 33212167].